CellML model, repository biosimulations/biosimulations-physiome: Quantitative Analysis Of Mitochondrial Ca2+ Uptake And Release Pathways In Sympathetic Neurons

Publication: PMID 10694264

This model can not be solved as it is unsuitably constrained.
ValidateCellML verifies this model as valid CellML with consistent units.
One of the central goals in the study of calcium signalling is to understand the basis of [Ca2+] dynamics. This is complicated by the fact that Ca2+ is present in several membrane-bound intracellular compartments, each of which uses a distinct Ca2+ transport system and the rate of Ca2+ transport between these compartments can exhibit a complex non-linear dependence on free [Ca2+].
In their 2000 model, Stephen L. Colegrove, Meredith A. Albrecht and David D. Friel have studied how mitochondrial Ca2+ transport contributes to the redistribution of intracellular Ca2+ during and after depolarisation-evoked Ca2+ entry in sympathetic neurons. The total Ca2+ flux during the recovery phase following membrane depolarisation was divided into three components (see below): one representing net Ca2+ extrusion across the plasma membrane (Jextru), one representing mitochondrial Ca2+ uptake via the uniporter (Juni) and one representing mitochondrial Ca2+ release via the Na+/Ca2+ exchanger (JNaCa). This mathematical model has been translated into a CellML description which can be downloaded in various formats as described in .
The complete original paper reference is cited below:
Quantitative Analysis of Mitochondrial Ca2+ Uptake and Release Pathways in Sympathetic Neurons Reconstruction of the Recovery after Depolarisation-evoked [Ca2+] Elevations , Stephen L. Colegrove, Meredith A. Albrecht and David D. Friel, 2000, The Journal Of General Physiology , 115, 371-388. PubMed ID: 10694264

Component Ca_extrusion_across_the_plasma_membrane
  values: k_leak = 3.7e-07 per second, Vmax_extru = 28.3 nanomolar per second, EC50_extru = 378.8 nanomolar, n_extru = 1.8, Ca_o = 0.002 nanomolar
  J_pm = J_leak + J_extru
  J_leak = k_leak * (Ca_i - Ca_o)
  J_extru = Vmax_extru / (1 + (EC50_extru / Ca_i)^n_extru)
Component mitochondrial_Ca_uptake
  values: kuni_max = 75.9 per second, EC50_uni = 10 micromolar, n_uni = 2
  J_uni = kuni_max * Ca_i / (1 + (EC50_uni / Ca_i)^n_uni)
Component mitochondrial_Ca_release
  values: Vmax_NaCa = -35 nanomolar per second, EC50_NaCa = 307 nanomolar, n_inhib = 6, k_inhib = 500 nanomolar
  J_NaCa = (-Vmax_NaCa) / (1 + EC50_NaCa / Ca_m)
  Ca_inhibited_J_NaCa = (-delta_Ca_i * Vmax_NaCa) / (1 + EC50_NaCa / Ca_i)
  delta_Ca_i = 1 - 1 / (1 - (k_inhib / Ca_i)^n_inhib)
  J_mito = J_uni + J_NaCa
Component intracellular_calcium
  values: Ca_i = 0.002 nanomolar
  d(Ca_i)/dtime = -(J_pm + J_mito)
Component mitochondrial_calcium
  values: Ca_m = 5e-08 nanomolar, gamma = 2
  d(Ca_m)/dtime = J_mito / gamma